Type: complex
Organism: Homo sapiens

Targets:
[this complex] down-regulates Protein_synthesis (phenotype) (indirect). PMID 30917308

Regulator: EIF4E2/GIGYF1 complex
Identifier: SIGNOR-C256
Members: EIF4E2, GIGYF1